iE2348C_1286: Inorganic Ion Transport and Metabolism
Organism: Escherichia coli O127:H6 str. E2348/69
116 reactions and 75 genes.

reaction | equation | compartment | EC | gene rule | PMID
Ferric-dicitrate transport via ABC system (periplasm) | ATP [cytosol] + Fe(III)hydroxamate [periplasm] + H2O [cytosol] → ADP [cytosol] + Fe(III)hydroxamate [cytosol] + H+ [cytosol] + Phosphate [cytosol] | several | - | E2348C_RS00825 and E2348C_RS00815 and E2348C_RS00820 | -
Fe(III)hydroxamate reductase | Flavin adenine dinucleotide reduced + 2 Fe(III)hydroxamate → Flavin adenine dinucleotide oxidized + 2 Fe2+ + 2 Fe(III)hydoxamate, unloaded + 2 H+ | cytosol | - | - | -
Iron (Fe+2) transport out via proton antiport (periplasm) | Fe2+ [cytosol] + H+ [periplasm] → Fe2+ [periplasm] + H+ [cytosol] | several | - | E2348C_RS22670 | -
Iron (+2) transport in via permease (no H+) | Fe2+ [periplasm] → Fe2+ [cytosol] | several | - | E2348C_RS17915 | -
Ferroxidase | 4 Fe2+ + 4 H+ + O2 → 4 Iron (Fe3+) + 2 H2O | periplasm | 1.16.3.1 | E2348C_RS00650 | -
Iron (III) transport via ABC system (periplasm to cytoplasm) | ATP [cytosol] + Iron (Fe3+) [periplasm] + H2O [cytosol] → ADP [cytosol] + Iron (Fe3+) [cytosol] + H+ [cytosol] + Phosphate [cytosol] | several | 3.6.3.30 | - | -
Iron (II) transport via ABC system (periplasm) | ATP [cytosol] + Fe2+ [periplasm] + H2O [cytosol] → ADP [cytosol] + Fe2+ [cytosol] + H+ [cytosol] + Phosphate [cytosol] | several | - | E2348C_RS19615 | -
Iron (II) transport in via proton symport (periplasm) | Fe2+ [periplasm] + H+ [periplasm] → Fe2+ [cytosol] + H+ [cytosol] | several | - | E2348C_RS13845 | -
Fe(III)hydroxamate unloaded secretion | Fe(III)hydoxamate, unloaded [cytosol] + H+ [periplasm] → Fe(III)hydoxamate, unloaded [periplasm] + H+ [cytosol] | several | - | - | -
Fe(III)hydroxamate unloaded secretion (extracellular) | Fe(III)hydoxamate, unloaded [periplasm] + H+ [periplasm] → Fe(III)hydoxamate, unloaded [extracellular space] + H+ [cytosol] | several | - | - | -
Fe(III) hydroxamate Fe-loading reaction (spontaneaous) | Iron (Fe3+) + Fe(III)hydoxamate, unloaded → Fe(III)hydroxamate | extracellular space | - | none (spontaneous) | -
Fe(III)hydroxamate reductase | 2 Fe(III)hydroxamate + Reduced FMN → 2 Fe2+ + 2 Fe(III)hydoxamate, unloaded + FMN + 2 H+ | cytosol | - | - | -
Fe(III)hydroxamate reductase | 2 Fe(III)hydroxamate + Reduced riboflavin → 2 Fe2+ + 2 Fe(III)hydoxamate, unloaded + 2 H+ + Riboflavin | cytosol | - | - | -
Silver transport out via proton antiport | Silver [cytosol] + H+ [extracellular space] → Silver [extracellular space] + H+ [cytosol] | several | - | E2348C_RS02485 and E2348C_RS02490 and E2348C_RS02495 and E2348C_RS02500 | -
Aerobactin reductase | 2 Aerobactin + Flavin adenine dinucleotide reduced → 2 Aerobactin minus Fe3 + Flavin adenine dinucleotide oxidized + 2 Fe2+ + 2 H+ | cytosol | - | - | -
Aerobactin secretion (to periplasm) | Aerobactin minus Fe3 [cytosol] + H+ [periplasm] → Aerobactin minus Fe3 [periplasm] + H+ [cytosol] | several | - | - | -
Aerobactin reductase | 2 Aerobactin + Reduced FMN → 2 Aerobactin minus Fe3 + 2 Fe2+ + FMN + 2 H+ | cytosol | - | - | -
Aerobactin reductase | 2 Aerobactin + Reduced riboflavin → 2 Aerobactin minus Fe3 + 2 Fe2+ + 2 H+ + Riboflavin | cytosol | - | - | -
Aerobactin Fe-loading reaction (spontaneous) | Aerobactin minus Fe3 + Iron (Fe3+) → Aerobactin | extracellular space | - | none (spontaneous) | -
Coprogen(Fe(III)) reductase | 2 Coprogen + Flavin adenine dinucleotide reduced → 2 Coprogen unloaded (no Fe(III)) + Flavin adenine dinucleotide oxidized + 2 Fe2+ + 2 H+ | cytosol | - | - | -
Coprogen unloaded secretion | Coprogen unloaded (no Fe(III)) [cytosol] + H+ [periplasm] → Coprogen unloaded (no Fe(III)) [periplasm] + H+ [cytosol] | several | - | - | -
Coprogen unloaded secretion (extracellular) | Coprogen unloaded (no Fe(III)) [periplasm] + H+ [periplasm] → Coprogen unloaded (no Fe(III)) [extracellular space] + H+ [cytosol] | several | - | - | -
Coprogen Fe-loading reaction (spontaneaous) | Coprogen unloaded (no Fe(III)) + Iron (Fe3+) → Coprogen | extracellular space | - | none (spontaneous) | -
Coprogen(Fe(III)) reductase | 2 Coprogen + Reduced FMN → 2 Coprogen unloaded (no Fe(III)) + 2 Fe2+ + FMN + 2 H+ | cytosol | - | - | -
Coprogen(Fe(III)) reductase | 2 Coprogen + Reduced riboflavin → 2 Coprogen unloaded (no Fe(III)) + 2 Fe2+ + 2 H+ + Riboflavin | cytosol | - | - | -
Chloride transport out via proton antiport (2:1) (periplasm) | 2 Chloride [periplasm] + H+ [cytosol] → 2 Chloride [cytosol] + H+ [periplasm] | several | - | E2348C_RS00835 or E2348C_RS08975 | -
Copper (Cu +1) ABC transporter (periplasm) | ATP [cytosol] + Cu+ [cytosol] + H2O [cytosol] → ADP [cytosol] + Cu+ [periplasm] + H+ [cytosol] + Phosphate [cytosol] | several | 3.6.3.54 | copA [E2348C_RS02195] | -
Cuprous Oxidase (Cu+1) | 4 Cu+ + 4 H+ + O2 → 4 Copper + 2 H2O | periplasm | 1.16.3 | E2348C_RS00650 | -
Copper transport in via permease (no H+) | Copper [periplasm] → Copper [cytosol] | several | - | E2348C_RS17915 | -
Copper (Cu+2) ABC transporter (periplasm) | ATP [cytosol] + Copper [cytosol] + H2O [cytosol] → ADP [cytosol] + Copper [periplasm] + H+ [cytosol] + Phosphate [cytosol] | several | 3.6.3.4 | zntA [E2348C_RS19905] | -
Cyanide sulfurtransferase (periplasmic) | Hydrogen cyanide + Thiosulfate → H+ + Sulfite + Thiocyanate | periplasm | 2.8.1.1 | E2348C_RS07980 | -
Calcium (Ca+2) transport out via proton antiport (periplasm) | Calcium [cytosol] + H+ [periplasm] → Calcium [periplasm] + H+ [cytosol] | several | - | E2348C_RS07130 | -
Calcium / sodium antiporter (1:1) | Calcium [cytosol] + Sodium [periplasm] ⇌ Calcium [periplasm] + Sodium [cytosol] | several | - | E2348C_RS18645 | -
Ferrichrome transport via ABC system (periplasm) | ATP [cytosol] + Ferrichrome [periplasm] + H2O [cytosol] → ADP [cytosol] + Ferrichrome [cytosol] + H+ [cytosol] + Phosphate [cytosol] | several | 3.6.3.34 | E2348C_RS00825 and E2348C_RS00815 and E2348C_RS00820 | -
Ferrichrome reductase | Flavin adenine dinucleotide reduced + 2 Ferrichrome → Flavin adenine dinucleotide oxidized + 2 Fe2+ + 2 Ferrichrome minus Fe(III) + 2 H+ | cytosol | - | - | -
Ferrichrome (minus Fe) secretion (to periplasm) | Ferrichrome minus Fe(III) [cytosol] + H+ [periplasm] → Ferrichrome minus Fe(III) [periplasm] + H+ [cytosol] | several | - | - | -
Ferrichrome (minus Fe) secretion (to extracellular) | Ferrichrome minus Fe(III) [periplasm] + H+ [periplasm] → Ferrichrome minus Fe(III) [extracellular space] + H+ [cytosol] | several | - | - | -
Ferrichrome Fe(III)-loading reaction (spontaneous) | Iron (Fe3+) + Ferrichrome minus Fe(III) → Ferrichrome | extracellular space | - | none (spontaneous) | -
Ferrichrome reductase | 2 Ferrichrome + Reduced FMN → 2 Fe2+ + 2 Ferrichrome minus Fe(III) + FMN + 2 H+ | cytosol | - | - | -
Ferrichrome reductase | 2 Ferrichrome + Reduced riboflavin → 2 Fe2+ + 2 Ferrichrome minus Fe(III) + 2 H+ + Riboflavin | cytosol | - | - | -
Ferroxamine transport via ABC system (periplasm) | ATP [cytosol] + Generic ferrioxamine-Fe-III [periplasm] + H2O [cytosol] → ADP [cytosol] + Generic ferrioxamine-Fe-III [cytosol] + H+ [cytosol] + Phosphate [cytosol] | several | - | E2348C_RS00825 and E2348C_RS00815 and E2348C_RS00820 | -
Ferroxamine reductase | 2 Generic ferrioxamine-Fe-III + Reduced FMN → 2 Fe2+ + 2 Ferroxamine minus Fe(3) + FMN + 2 H+ | cytosol | - | E2348C_RS25135 | -
Ferroxamine (minus Fe3) secretion (to periplasm) | Ferroxamine minus Fe(3) [cytosol] + H+ [periplasm] → Ferroxamine minus Fe(3) [periplasm] + H+ [cytosol] | several | - | - | -
Ferroxamine (minus Fe3) secretion (to extracellular) | Ferroxamine minus Fe(3) [periplasm] + H+ [periplasm] → Ferroxamine minus Fe(3) [extracellular space] + H+ [cytosol] | several | - | - | -
Ferroxamine Fe3-loading reaction (spontaneous) | Iron (Fe3+) + Ferroxamine minus Fe(3) → Generic ferrioxamine-Fe-III | extracellular space | - | none (spontaneous) | -
Ferroxamine reductase | 2 Generic ferrioxamine-Fe-III + Reduced riboflavin → 2 Fe2+ + 2 Ferroxamine minus Fe(3) + 2 H+ + Riboflavin | cytosol | - | E2348C_RS25135 | -
Ferroxamine reductase | Flavin adenine dinucleotide reduced + 2 Generic ferrioxamine-Fe-III → Flavin adenine dinucleotide oxidized + 2 Fe2+ + 2 Ferroxamine minus Fe(3) + 2 H+ | cytosol | - | E2348C_RS25135 | -
Enterochelin transport (secretion periplasm) | Enterochelin [periplasm] + H+ [periplasm] → Enterochelin [extracellular space] + H+ [cytosol] | several | - | E2348C_RS17875 | -
Enterobactin Fe(III) binding (spontaneous) | Enterochelin + Iron (Fe3+) → Fe-enterobactin | extracellular space | - | none (spontaneous) | -
FMNH2-dependent monooxygenase | Reduced FMN + Isethionic acid + O2 → FMN + Glycolaldehyde + H2O + H+ + Sulfite | cytosol | 1.14.14.5 | E2348C_RS04930 | -
FMNH2-dependent monooxygenase (methanesulfonate) | Reduced FMN + Methanesulfonate + O2 → Formaldehyde + FMN + H2O + H+ + Sulfite | cytosol | 1.14.14.34, 1.14.14.5 | E2348C_RS04930 | -
FMNH2-dependent monooxygenase (ethanesulfonate) | Ethanesulfonate + Reduced FMN + O2 → Acetaldehyde + FMN + H2O + H+ + Sulfite | cytosol | - | E2348C_RS04930 | -
FMNH2-dependent monooxygenase (butanesulfonate) | Butanesulfonate + Reduced FMN + O2 → Butanal + FMN + H2O + H+ + Sulfite | cytosol | 1.14.14.5 | E2348C_RS04930 | -
FMNH2-dependent monooxygenase (sulfoacetate) | Reduced FMN + O2 + Sulfoacetate → FMN + Glyoxylate + H2O + H+ + Sulfite | cytosol | - | E2348C_RS04930 | -
Fe-enterobactin transport via ABC system (periplasm) | ATP [cytosol] + Fe-enterobactin [periplasm] + H2O [cytosol] → ADP [cytosol] + Fe-enterobactin [cytosol] + H+ [cytosol] + Phosphate [cytosol] | several | 3.6.3.34 | E2348C_RS02600 and E2348C_RS02580 and E2348C_RS02590 and E2348C_RS02585 | -
Enterochelin Esterase (Fe containing) | Fe-enterobactin + 3 H2O → 3 2,3-dihydroxybenzoylserine + Iron (Fe3+) + 3 H+ | cytosol | - | E2348C_RS02560 | -
Fe-enterobactin reduction (Fe(III)-unloading) | Flavin adenine dinucleotide reduced + 2 Fe-enterobactin → 2 Enterochelin + Flavin adenine dinucleotide oxidized + 2 Fe2+ + 2 H+ | cytosol | - | - | -
Enterochelin Esterase | Enterochelin + 3 H2O → 3 2,3-dihydroxybenzoylserine + 3 H+ | cytosol | 3.1.1 | E2348C_RS02560 | -
Enterobactin hydrolase | Enterochelin + H2O → 2-3-dihydroxybenzoylserine trimer | cytosol | - | E2348C_RS02560 | -
Fe-enterobactin reduction (Fe(III)-unloading) | 2 Fe-enterobactin + Reduced FMN → 2 Enterochelin + 2 Fe2+ + FMN + 2 H+ | cytosol | - | - | -
Fe-enterobactin reduction (Fe(III)-unloading) | 2 Fe-enterobactin + Reduced riboflavin → 2 Enterochelin + 2 Fe2+ + 2 H+ + Riboflavin | cytosol | - | - | -
Ferric 2,3-dihydroxybenzoylserine transport via ABC system (periplasm) | ATP [cytosol] + Ferric 2,3-dihydroxybenzoylserine [periplasm] + H2O [cytosol] → ADP [cytosol] + Ferric 2,3-dihydroxybenzoylserine [cytosol] + H+ [cytosol] + Phosphate [cytosol] | several | - | E2348C_RS02600 and E2348C_RS02580 and E2348C_RS02590 and E2348C_RS02585 | -
Release of Fe(III) from ferric 2,3-dihydroxybenzoylserine | Ferric 2,3-dihydroxybenzoylserine → 2,3-dihydroxybenzoylserine + Iron (Fe3+) | cytosol | - | - | -
Hydrogen sulfide oxidation | Hydrogen sulfide + 2 O2 → 2 H+ + Sulfate | cytosol | - | - | -
Mercury (Hg+2) ABC transporter (periplasm) | ATP [cytosol] + H2O [cytosol] + Mercury charged 2 [cytosol] → ADP [cytosol] + H+ [cytosol] + Mercury charged 2 [periplasm] + Phosphate [cytosol] | several | - | zntA [E2348C_RS19905] | -
Mercury (Hg+2) transport out via proton antiport (periplasm) | H+ [periplasm] + Mercury charged 2 [cytosol] → H+ [cytosol] + Mercury charged 2 [periplasm] | several | - | E2348C_RS22670 | -
Magnesium (+2) transport in via diffusion | Magnesium [periplasm] → Magnesium [cytosol] | several | - | E2348C_RS22090 | -
Magnesium (Mg+2) transport in/out via proton antiport (periplasm) | 2 H+ [cytosol] + Magnesium [periplasm] ⇌ 2 H+ [periplasm] + Magnesium [cytosol] | several | - | - | -
Magnesium (Mg+2) ABC transporter (ubtake, periplasm) | ATP [cytosol] + H2O [cytosol] + Magnesium [periplasm] → ADP [cytosol] + H+ [cytosol] + Magnesium [cytosol] + Phosphate [cytosol] | several | 3.6.3.2 | E2348C_RS24590 | -
Nitrious oxide transport (diffusion) | Nitrous oxide [periplasm] ⇌ Nitrous oxide [cytosol] | several | - | none (spontaneous) | -
Ammonia reversible transport (periplasm) | Ammonium [periplasm] ⇌ Ammonium [cytosol] | several | - | E2348C_RS02025 (can also be spontaneous) | -
Molybdate transport via ABC system (periplasm) | ATP [cytosol] + H2O [cytosol] + Molybdate [periplasm] → ADP [cytosol] + H+ [cytosol] + Molybdate [cytosol] + Phosphate [cytosol] | several | 3.6.3.29 | (E2348C_RS03440 and modB [E2348C_RS03445] and E2348C_RS03450) or (E2348C_RS13995 and E2348C_RS14005 and E2348C_RS14000 and E2348C_RS22680) or (E2348C_RS13995 and E2348C_RS14010 and E2348C_RS14005 and E2348C_RS14000) | -
Sodium transport out via proton antiport (cytoplasm to periplasm) | H+ [periplasm] + Sodium [cytosol] → H+ [cytosol] + Sodium [periplasm] | several | - | E2348C_RS04245 or E2348C_RS07130 | -
Sodium proton antiporter (H:NA is 1.5) (periplasm) | 3 H+ [periplasm] + 2 Sodium [cytosol] → 3 H+ [cytosol] + 2 Sodium [periplasm] | several | - | E2348C_RS06950 | -
NO transport (diffusion) | Nitric oxide [periplasm] ⇌ Nitric oxide [cytosol] | several | - | none (spontaneous) | -
Sodium proton antiporter (H:NA is 2) (periplasm) | 2 H+ [periplasm] + Sodium [cytosol] → 2 H+ [cytosol] + Sodium [periplasm] | several | - | nhaA [E2348C_RS00105] | -
O2 transport via diffusion (periplasm) | O2 [periplasm] ⇌ O2 [cytosol] | several | - | none (spontaneous) | -
Phosphate transport via ABC system (uptake, periplasm) | ATP [cytosol] + H2O [cytosol] + Phosphate [periplasm] → ADP [cytosol] + H+ [cytosol] + 2 Phosphate [cytosol] | several | 3.6.3.27 | E2348C_RS21635 and E2348C_RS21630 and E2348C_RS21640 and E2348C_RS21645 | -
Selenate transport via proton symport (periplasm) | 2 H+ [periplasm] + Selenate [periplasm] → 2 H+ [cytosol] + Selenate [cytosol] | several | - | E2348C_RS13995 and E2348C_RS14010 and E2348C_RS14005 and E2348C_RS14000 | -
Selenate reductase | Menaquinol 8 + Selenate → H2O + Menaquinone 8 + Selenite | cytosol | - | E2348C_RS08950 and E2348C_167 and E2348C_RS08960 and E2348C_RS08965 | -
Selenate glutathione reductase | 4 Reduced glutathione + 2 H+ + Selenite → Selenodiglutathione + Oxidized glutathione + 3 H2O | cytosol | - | - | -
Selenate glutathione reductase II | Selenodiglutathione + H+ + Nicotinamide adenine dinucleotide phosphate - reduced → Glutathiolselenolate + Reduced glutathione + Nicotinamide adenine dinucleotide phosphate | cytosol | - | - | -
Selenate glutathione reductase III | Glutathiolselenolate + Nicotinamide adenine dinucleotide phosphate - reduced → Reduced glutathione + Nicotinamide adenine dinucleotide phosphate + Selenide | cytosol | - | - | -
Arsenate reductase | Arsenate + 2 Reduced glutathione → Arsenite + Oxidized glutathione + H2O | cytosol | 1.20.4.1 | E2348C_RS20065 and E2348C_RS06165 | -
SO2 transport via diffusion (periplasm) | Sulfur dioxide [periplasm] ⇌ Sulfur dioxide [cytosol] | several | - | none (spontaneous) | -
Phosphate reversible transport via symport (periplasm) | H+ [periplasm] + Phosphate [periplasm] ⇌ H+ [cytosol] + Phosphate [cytosol] | several | - | E2348C_RS17570 or E2348C_RS20015 | -
Selenite transport via proton symport (periplasm) | H+ [periplasm] + Selenite [periplasm] → H+ [cytosol] + Selenite [cytosol] | several | - | E2348C_RS13995 and E2348C_RS14010 and E2348C_RS14005 and E2348C_RS14000 | -
Sulfate transport via ABC system (periplasm) | ATP [cytosol] + H2O [cytosol] + Sulfate [periplasm] → ADP [cytosol] + H+ [cytosol] + Phosphate [cytosol] + Sulfate [cytosol] | several | 3.6.3.25 | (E2348C_RS13995 and E2348C_RS14010 and E2348C_RS14005 and E2348C_RS14000) or (E2348C_RS03440 and modB [E2348C_RS03445] and E2348C_RS03450) or (E2348C_RS13995 and E2348C_RS14005 and E2348C_RS14000 and E2348C_RS22680) | -
Sulfate transport in via proton symport (periplasm to cytoplasm) | H+ [periplasm] + Sulfate [periplasm] → H+ [cytosol] + Sulfate [cytosol] | several | - | E2348C_RS07075 | -
Thiosulfate transport via ABC system (periplasm) | ATP [cytosol] + H2O [cytosol] + Thiosulfate [periplasm] → ADP [cytosol] + H+ [cytosol] + Phosphate [cytosol] + Thiosulfate [cytosol] | several | 3.6.3.25 | (E2348C_RS13995 and E2348C_RS14010 and E2348C_RS14005 and E2348C_RS14000) or (E2348C_RS13995 and E2348C_RS14005 and E2348C_RS14000 and E2348C_RS22680) | -
Tungstate transport via ABC system (periplasm) | ATP [cytosol] + H2O [cytosol] + Tungstate [periplasm] → ADP [cytosol] + H+ [cytosol] + Phosphate [cytosol] + Tungstate [cytosol] | several | 3.6.3.55 | E2348C_RS03440 and modB [E2348C_RS03445] and E2348C_RS03450 | -
Salmochelin S4 Fe III binding spontaneous | Iron (Fe3+) + Salmochelin-S4 → Salmochelin-S4-Fe-III | extracellular space | - | none (spontaneous) | -
Salmochelin S4 Fe III transport via ABC system periplasm | ATP [cytosol] + H2O [cytosol] + Salmochelin-S4-Fe-III [periplasm] → ADP [cytosol] + H+ [cytosol] + Phosphate [cytosol] + Salmochelin-S4-Fe-III [cytosol] | several | - | E2348C_RS02600 and E2348C_RS02580 and E2348C_RS02590 and E2348C_RS02585 | -
Salmochelin s2 Fe III sequestration | Iron (Fe3+) + Salmochelin-S2 → Salmochelin-S2-Fe-III | extracellular space | - | none (spontaneous) | -
Salmochelin s2 Fe III transport via ABC system periplasm | ATP [cytosol] + H2O [cytosol] + Salmochelin-S2-Fe-III [periplasm] → ADP [cytosol] + H+ [cytosol] + Phosphate [cytosol] + Salmochelin-S2-Fe-III [cytosol] | several | - | E2348C_RS02600 and E2348C_RS02580 and E2348C_RS02590 and E2348C_RS02585 | -
Cobalt (Co+2) transport out via proton antiport (periplasm) | Co2+ [cytosol] + H+ [periplasm] → Co2+ [periplasm] + H+ [cytosol] | several | - | E2348C_RS03375 or E2348C_RS22670 | -
Cobalt transport in via permease (no H+) | Co2+ [periplasm] → Co2+ [cytosol] | several | - | E2348C_RS17915 or E2348C_RS22090 | -
Cobalt (Co+2) ABC transporter (periplasm) | ATP [cytosol] + Co2+ [cytosol] + H2O [cytosol] → ADP [cytosol] + Co2+ [periplasm] + H+ [cytosol] + Phosphate [cytosol] | several | - | zntA [E2348C_RS19905] | -
Cadmium (Cd+2) ABC transporter (periplasm) | ATP [cytosol] + Cadmium [cytosol] + H2O [cytosol] → ADP [cytosol] + Cadmium [periplasm] + H+ [cytosol] + Phosphate [cytosol] | several | 3.6.3.46, 3.6.3.3 | zntA [E2348C_RS19905] | -
Cadmium (+2) transport in via permease (no H+) | Cadmium [periplasm] → Cadmium [cytosol] | several | - | E2348C_RS17915 | -
Cadmium (Cd+2) transport out via proton antiport (periplasm) | Cadmium [cytosol] + H+ [periplasm] → Cadmium [periplasm] + H+ [cytosol] | several | - | E2348C_RS22670 or E2348C_RS03375 | -
Potassium transport out via proton antiport (periplasm) | H+ [periplasm] + Potassium [cytosol] → H+ [cytosol] + Potassium [periplasm] | several | - | E2348C_RS07130 or E2348C_RS04245 or E2348C_RS19330 or E2348C_RS00250 | -
Potassium transport in via proton symport (periplasm) | H+ [periplasm] + Potassium [periplasm] → H+ [cytosol] + Potassium [cytosol] | several | - | (E2348C_RS07925 and E2348C_RS19085 and E2348C_RS22325) or E2348C_RS07325 or trkD [E2348C_RS21740] | -
Potassium ABC transporter (periplasm) | ATP [cytosol] + H2O [cytosol] + Potassium [periplasm] → ADP [cytosol] + H+ [cytosol] + Potassium [cytosol] + Phosphate [cytosol] | several | 3.6.3.10, 3.6.3.12 | E2348C_RS03115 and E2348C_RS03110 and E2348C_RS03105 | -
Manganese transport in via permease (no H+) | Manganese [periplasm] → Manganese [cytosol] | several | - | E2348C_RS17915 | -
Manganese (Mn+2) transport out via proton antiport (periplasm) | H+ [periplasm] + Manganese [cytosol] → H+ [cytosol] + Manganese [periplasm] | several | - | E2348C_RS22670 or E2348C_RS03375 | -
Nickel transport via ABC system (uptake, periplasm) | ATP [cytosol] + H2O [cytosol] + Nickel [periplasm] → ADP [cytosol] + H+ [cytosol] + Nickel [cytosol] + Phosphate [cytosol] | several | 3.6.3.24 | (E2348C_RS19950 and E2348C_RS19955 and E2348C_RS19960 and E2348C_RS19965 and E2348C_RS19970) or E2348C_RS24590 | -
Nickle (Ni+2) ABC transporter (periplasm) | ATP [cytosol] + H2O [cytosol] + Nickel [cytosol] → ADP [cytosol] + H+ [cytosol] + Nickel [periplasm] + Phosphate [cytosol] | several | 3.6.3.24 | zntA [E2348C_RS19905] | -
Nickel (+2) transport in via permease (no H+) | Nickel [periplasm] → Nickel [cytosol] | several | - | E2348C_RS22090 | -
Nickle (Ni+2) transport out via proton antiport (periplasm) | H+ [periplasm] + Nickel [cytosol] → H+ [cytosol] + Nickel [periplasm] | several | - | E2348C_RS22670 or E2348C_RS03375 | -
Nitrate transport in via nitrite antiport (periplasm) | Nitrite [cytosol] + Nitrate [periplasm] → Nitrite [periplasm] + Nitrate [cytosol] | several | - | E2348C_RS07170 | -
Nitrite transport in via proton symport, reversible (periplasm) | H+ [periplasm] + Nitrite [periplasm] ⇌ H+ [cytosol] + Nitrite [cytosol] | several | - | E2348C_RS19420 or E2348C_RS07170 | -
Zinc transport in via permease (no H+) | Zinc [periplasm] → Zinc [cytosol] | several | - | E2348C_RS17915 | -
Zinc (Zn+2) ABC transporter, efflux (periplasm) | ATP [cytosol] + H2O [cytosol] + Zinc [cytosol] → ADP [cytosol] + H+ [cytosol] + Phosphate [cytosol] + Zinc [periplasm] | several | 3.6.3.5 | zntA [E2348C_RS19905] | -
Zinc (Zn+2) transport via ABC system (periplasm) | ATP [cytosol] + H2O [cytosol] + Zinc [periplasm] → ADP [cytosol] + H+ [cytosol] + Phosphate [cytosol] + Zinc [cytosol] | several | 3.6.3.5 | E2348C_RS10600 and E2348C_RS10610 and E2348C_RS10605 | -
Zinc (Zn+2) transport out via proton antiport (periplasm) | H+ [periplasm] + Zinc [cytosol] → H+ [cytosol] + Zinc [periplasm] | several | - | E2348C_RS22670 or E2348C_RS03375 | -

Genes: E2348C_RS00825, E2348C_RS00815, E2348C_RS00820, E2348C_RS02485, E2348C_RS02490, E2348C_RS02495, E2348C_RS02500, E2348C_RS20065, E2348C_RS06165, zntA, E2348C_RS17915, E2348C_RS03375, E2348C_RS22670, E2348C_RS00835, E2348C_RS08975, E2348C_RS22090, E2348C_RS00650, copA, E2348C_RS07980, E2348C_RS07130, E2348C_RS18645, E2348C_RS02560, E2348C_RS17875, E2348C_RS04930, E2348C_RS19615, E2348C_RS13845, E2348C_RS25135, E2348C_RS02600, E2348C_RS02580, E2348C_RS02590, E2348C_RS02585, E2348C_RS04245, E2348C_RS19330, E2348C_RS00250, E2348C_RS07925, E2348C_RS19085, E2348C_RS22325, E2348C_RS07325, trkD, E2348C_RS03115, E2348C_RS03110, E2348C_RS03105, E2348C_RS24590, E2348C_RS02025, E2348C_RS19950, E2348C_RS19955, E2348C_RS19960, E2348C_RS19965, E2348C_RS19970, E2348C_RS03440, modB, E2348C_RS03450, E2348C_RS13995, E2348C_RS14005, E2348C_RS14000, E2348C_RS22680, E2348C_RS14010, E2348C_RS06950, nhaA, E2348C_RS07170, E2348C_RS19420, E2348C_RS21635, E2348C_RS21630, E2348C_RS21640, E2348C_RS21645, E2348C_RS08950, E2348C_167, E2348C_RS08960, E2348C_RS08965, E2348C_RS17570, E2348C_RS20015, E2348C_RS07075, E2348C_RS10600, E2348C_RS10610, E2348C_RS10605